(GlcA)2 (GlcN)1 (GlcNAc)1 (S)3
KEGG glycan G13036

## Properties
- Mass: 974.8
- Composition: (GlcA)2 (GlcN)1 (GlcNAc)1 (S)3

## Pathways
- Glycosaminoglycan degradation (map00531)
- Metabolic pathways (map01100)

## Modules
- Heparan sulfate degradation (M00078)
